Compound: 2D-5-O-Methyl-2,3,5/4,6-pentahydroxycyclohexanone
KEGG compound C01295
Also called: 5D-5-O-Methyl-2,3,5/4,6-pentahydroxycyclohexanone; D-5-O-Methyl-2,3,5/4,6-pentahydroxycyclohexanone

Properties
* Formula: C7H12O6
* Exact mass: 192.0634
* Mol weight: 192.17

Reactions
* 5-O-Methyl-myo-inositol + NAD+ <=> 2D-5-O-Methyl-2,3,5/4,6-pentahydroxycyclohexanone + NADH + H+ (R03497, EC 1.1.1.143)
* D-Pinitol + NADP+ <=> 2D-5-O-Methyl-2,3,5/4,6-pentahydroxycyclohexanone + NADPH + H+ (R03498, EC 1.1.1.142)

Cross-references
* PubChem: 4514
* NIKKAJI: J2.732.419C
